MNXR193566: reaction in the MetaNetX namespace

Reaction: UDP + alpha-D-Glc-(1->3)-alpha-D-GalNAc-PP-Und + H(+) = UDP-alpha-D-glucose + N-acetyl-alpha-D-galactosaminyl-di-trans,octa-cis-undecaprenyl diphosphate
Mass and charge balanced.
Compounds:
- UDP (MNXM1102128; chebi:58223), C9H11N2O12P2, charge -3, SMILES O=C1C=CN([C@@H]2O[C@H](COP(=O)([O-])OP(=O)([O-])[O-])[C@@H](O)[C@H]2O)C(=O)N1
- alpha-D-Glc-(1->3)-alpha-D-GalNAc-PP-Und (MNXM1132645; metacycM:CPD-23928), C69H113NO17P2, charge -2, SMILES CC(=O)N[C@H]1[C@@H](OP(=O)([O-])OP(=O)([O-])OC/C=C(/C)CC/C=C(/C)CC/C=C(/C)CC/C=C(/C)CC/C=C(/C)CC/C=C(/C)CC/C=C(/C)CC/C=C(/C)CC/C=C(\C)CC/C=C(\C)CCC=C(C)C)O[C@H](CO)[C@H](O)[C@@H]1O[C@H]1O[C@H](CO)[C@@H](O)[C@H](O)[C@H]1O
- H(+) (MNXM1; mnx:PROTON), H, charge 1, SMILES [H+]
- UDP-alpha-D-glucose (MNXM1364019; chebi:58885), C15H22N2O17P2, charge -2, SMILES O=C1C=CN([C@@H]2O[C@H](COP(=O)([O-])OP(=O)([O-])O[C@H]3O[C@H](CO)[C@@H](O)[C@H](O)[C@H]3O)[C@@H](O)[C@H]2O)C(=O)N1
- N-acetyl-alpha-D-galactosaminyl-di-trans,octa-cis-undecaprenyl diphosphate (MNXM1368155; chebi:74214), C63H103NO12P2, charge -2, SMILES CC(=O)N[C@H]1[C@@H](OP(=O)([O-])OP(=O)([O-])OC/C=C(/C)CC/C=C(/C)CC/C=C(/C)CC/C=C(/C)CC/C=C(/C)CC/C=C(/C)CC/C=C(/C)CC/C=C(/C)CC/C=C(\C)CC/C=C(\C)CCC=C(C)C)O[C@H](CO)[C@H](O)[C@@H]1O
EC numbers: 2.4.1

The same reaction in each source database:
- MetaCyc RXN-21960: UDP-alpha-D-glucose + alpha-D-GalNAc-PP-Und => UDP + alpha-D-Glc-(1->3)-alpha-D-GalNAc-PP-Und + H+
